NrdR regulon
Neisseria meningitidis MC58, RegPrecise 3

Biological process: Deoxyribonucleotide biosynthesis
Effector: Deoxyribonucleotides
Regulator family: NrdR
Regulator locus tag: NMB1816
Regulog: NrdR - Various betaproteobacteria
Regulator type: Transcription factor
Regulation mode: repressor
Size: 5 genes in 1 operons
Method: comparative genomics reconstruction; positions are relative to the first gene's start codon

Regulated operons:
- nrdA-NMB1290-NMB1289-nrdB-yfaE. Site: ATCCACTATATTGTCT at -72 (score 4.1). Genes: nrdA (NMB1291): Ribonucleotide reductase of class Ia (aerobic), alpha subunit (EC 1.17.4.1); NMB1290: C-5 cytosine-specific DNA-methylase; NMB1289: type II restriction enzyme, putative; nrdB (NMB1288): Ribonucleotide reductase of class Ia (aerobic), beta subunit (EC 1.17.4.1); yfaE (NMB1287): Ferredoxin.
